Reaction: NAD+ + (S)-Indan-1-ol <-> NADH + H+ + Indanone (SABIO-RK)
MetaNetX Reaction: MNXR133609

Mesocricetus auratus: carbonyl reductase (NADPH) (EC 1.1.1.184), Q9Z245. Source: Enzymatic characteristics and subcellular distribution of a short-chain dehydrogenase/reductase family protein, P26h, in hamster testis and epididymis (PMID 11141073).
  NAD+ + (S)-Indan-1-ol => NADH + Indanone; tissue testis; rate law Michaelis-Menten; recombinant; pH 7, 25 °C; concentration(NAD+) 0.001 M, Km((S)-Indan-1-ol) 0.00023 M, Vmax 0.000675 katal g^-1, Vmax/Km((S)-Indan-1-ol) 2.933 katal M^-1 g^-1
Rattus norvegicus: 3(or 17)beta-hydroxysteroid dehydrogenase (EC 1.1.1.51), Akr1c12 (Q2MHD9). Source: Molecular cloning of a novel type of rat cytoplasmic 17beta-hydroxysteroid dehydrogenase distinct from the type 5 isozyme (PMID 16788056).
  NAD+ + (S)-Indan-1-ol => Indanone + H+ + NADH; tissue liver; rate law Michaelis-Menten; recombinant; pH 7.4, 25 °C; kcat/Km((S)-Indan-1-ol) 3167 M^-1 s^-1, Km((S)-Indan-1-ol) 0.000134 M, concentration(NAD+) 0.001 M, kcat 0.4167 s^-1